Organism: Homo sapiens
Source: UniProt tissue, tissue

Members (913):
2, A2ML1, AADAC, ABCB1, ABCB10, ABCC2, ABCC3, ABCG2, ABCG5, ABCG8, ABHD11, ABHD14B, ACE2, ACKR4, ACP4, ACP6, ACTR3C, ACVR1C, ADAM15, ADAM17, ADAM28, ADAMDEC1, ADAP2, ADGRA2, ADIPOR1, ADIPOR2, AGR2, AIG1, AIM2, AKAP1, AKR1A1, AKR1B10, AKR1C3, AKR7A2, ALK, ALKAL1, ALKBH2, ALKBH3, AMN, ANAPC11, ANGPTL1, ANGPTL2, ANKRD37, ANKS4B, ANP32E, ANTXR2, AOC3, APC, APH1A, APH1B
APLNR, APOA1, APOBEC1, APOL2, ARHGAP8, ARHGEF4, ARID1A, ARRDC3, ASF1B, ASIC5, ASMTL, ASPN, ASXL1, ATM, ATP10A, ATP10B, ATP2B1, ATP8B1, AVEN, AVIL, B3GALT5, B3GNT6, B3GNT8, B3GNTL1, B4GAT1, BANF1, BANF2, BBS7, BCAS3, BCL2A1, BCL2L11, BCL2L12, BCL2L2, BCL9, BCO1, BCO2, BFAR, BIVM, BMP2, BNC2, BNIP1, BOC, BRINP1, BTBD10, BTC, BTN2A1, BTN2A2, BTNL2, BTNL3, BUB1
C11orf24, C1GALT1C1, C1QTNF3, C1RL, C3AR1, C4A, C4B, C8orf17, CA13, CA14, CAMK2N2, CARMIL1, CASP1, CASZ1, CBFA2T2, CC2D2A, CCDC68, CCDC8, CCL13, CCL17, CCL19, CCL20, CCL21, CCL22, CCL25, CCL28, CCL8, CCN4, CCN6, CCNE2, CCP110, CCR10, CCR5, CD101, CD164, CD244, CD300LF, CDC123, CDCA4, CDCA7, CDCP1, CDHR2, CDHR5, CDIPT, CDS1, CDX2, CEACAM19, CEACAM3, CERK, CES3
CHEK1, CHMP2B, CHMP4B, CHPF2, CHPT1, CHRDL2, CHST12, CHSY1, CHSY3, CIDEB, CIDEC, CILK1, CISD2, CLCA1, CLCN6, CLEC2A, CLMP, CLOCK, CMAS, CMBL, CNIH1, CNOT2, CNOT3, CNTN4, CNTROB, COASY, COL12A1, COL6A5, COLEC10, COLEC12, COMMD1, COMMD6, CORO7, CPAMD8, CPNE7, CPS1, CPTP, CRB3, CREB3L4, CRIM1, CRTAM, CRTC2, CRTC3, CRY2, CST5, CTF1, CTSC, CX3CL1, CXADR, CXCL11
CXCL16, CYGB, CYP1B1, CYP2A13, CYP2S1, CYP4F12, CYP4F8, CYP7B1, CYS1, CYSLTR1, DAB2, DAZAP2, DCLK1, DDX11, DDX24, DDX28, DDX60, DEDD2, DEFB103B, DEFB131A, DELE1, DERL3, DHDH, DHRS11, DHRS7, DHX32, DIAPH2, DLC1, DMBT1, DMTF1, DMXL1, DNAAF6, DNALI1, DNMT1, DNMT3A, DNMT3B, DNPH1, DOCK2, DOK4, DPH1, DPH2, DPH3, DPP4, DRG1, DRG2, DSCR8, DSTYK, DUOX2, DUSP23, DYNLRB1
DYNLRB2, E2F6, EAF1, EAF2, EBAG9, ECE1, EDA, EDEM2, EED, EFNA3, EFNA4, EHF, EIF2AK2, ELAC2, ELF1, ELF2, ELMOD2, ELOVL4, EMILIN2, ENPP2, ENTPD2, EOLA1, EPPK1, EPSTI1, ERLIN1, ERVK13-1, ESCO2, ETV1, EXO1, F2RL1, F2RL3, FAAH, FABP2, FAF1, FAM167A, FAM3B, FAM3D, FAM50A, FAM53B, FCRL6, FERMT1, FERMT3, FEV, FGFR3, FGFRL1, FGGY, FHL1, FLG, FLG2, FLNB
FNIP2, FOCAD, FOLH1, FOXM1, FOXO1, FTMT, FUT2, FUT3, FUT6, FUT9, FXYD1, FZD6, FZD9, G6PC3, GABARAPL1, GABARAPL2, GABARAPL3, GABBR1, GAL3ST4, GALNT10, GALNT12, GALNT14, GALNT15, GALNT7, GALNT8, GALNT9, GALR2, GBA2, GBA3, GCNT3, GCNT4, GIMAP4, GIMAP7, GLRX2, GLRX3, GMDS, GPC6, GPHB5, GPR173, GPR27, GPR65, GPR85, GPRC5A, GPRC5B, GPRC5D, GPRC6A, GREM1, GTDC1, HACD2, HAS1
HASPIN, HAUS7, HCFC2, HELLS, HGD, HHLA2, HID1, HINFP, HIPK3, HJURP, HM13, HNF4G, HNRNPDL, HPSE2, HR, HRH4, HSD11B2, HSD17B11, HSD17B7, HSDL1, HSH2D, HSPB1, IDO2, IFT81, IGSF1, IGSF23, IKZF1, IL17B, IL17RB, IL17RD, IL18R1, IL1RAPL1, IL1RL1, IL27RA, IL31, IL34, ILDR2, ING3, INMT, INSC, IQSEC1, IQSEC2, IRX2-DT, ISLR, ITGA11, ITGA7, ITGB3BP, ITLN1, ITLN2, JAZF1
KCMF1, KCNE1, KCNE2, KCNE3, KCNE4, KCNG3, KCNG4, KCNIP1, KCNJ13, KCNK1, KCNK10, KCNK3, KCNK5, KCNQ1, KDSR, KHDRBS2, KIF1B, KIF2C, KIF5C, KISS1, KISS1R, KL, KLF6, KLK14, KNL1, KPNA4, KRT40, KTN1, L2HGDH, LAMP2, LAT2, LCLAT1, LCN2, LCT, LDAF1, LDB1, LEPR, LHFPL6, LMAN2L, LMOD1, LNPEP, LOXL3, LPAR1, LPAR2, LPAR3, LPIN2, LRAT, LRP10, LRP3, LRPPRC
LRRC3, LTBP3, LTBP4, LTF, LUC7L3, LY6H, LZTFL1, LZTS1, LZTS2, MADCAM1, MAFIP, MAGEL2, MAL2, MALRD1, MAP1S, MAP3K14, MAP3K7, MAP4K1, MAPK13, MAPK8IP1, MAST4, MCRS1, MDFIC, MEFV, MERTK, METTL3, MGAM, MGAT4A, MIA2, MID2, MKRN2, MLLT11, MLYCD, MMP16, MMP19, MNAT1, MOGAT2, MRPL43, MRTFA, MSRB2, MTDH, MTTP, MUC13, MUC15, MUC2, MUC3A, MUC4, MUCL3, MYH14, MYO6
MYO9B, MYOCD, MYZAP, MZB1, NAALADL1, NAGS, NBAS, NBEAL1, NCALD, NCDN, NCKIPSD, NCOA6, NDN, NDRG1, NEK7, NEURL1B, NFATC2, NHERF1, NHP2, NICN1, NIPBL, NIPSNAP3A, NIT2, NKD1, NLRP1, NME4, NMES1, NOC3L, NOD1, NOXA1, NPC1L1, NPC2, NPFFR2, NPL, NPSR1, NPY4R, NR1I2, NRG1, NRG3, NSMF, NT5DC3, NTN1, NUBPL, NUDT11, NUDT7, NUFIP1, NUPR1, OLFM4, OLFML1, OSCP1
OSR1, P2RY13, PAK1IP1, PAPSS1, PARP2, PARP3, PATJ, PBOV1, PCBP1, PCSK7, PDCD2L, PDCL3, PDE6D, PDE8A, PDE9A, PDGFC, PDGFD, PDLIM1, PDZK1, PDZRN3, PELI3, PER1, PGLYRP1, PGLYRP3, PGLYRP4, PHF11, PHF20, PHF7, PI4K2A, PIBF1, PID1, PIH1D1, PIK3C2G, PIK3CD, PIM2, PIM3, PIN4, PINK1, PIP4K2A, PITPNM2, PKD2, PLA2G12B, PLA2G15, PLA2G2A, PLA2G2D, PLA2G3, PLCXD3, PLD1, PLEKHA1, PLEKHA2
PLEKHA4, PLEKHF1, PLEKHF2, PLEKHG6, PLEKHM1, PLS1, PLSCR3, PLSCR4, PLTP, PLXND1, PNKP, PNN, PNO1, POGLUT1, POLR2M, POMZP3, POU2AF1, POU2AF2, PPIL2, PPP6R3, PQBP1, PRAF2, PREX2, PROK2, PSENEN, PSMG2, PSTPIP1, PTCHD3, PTGDR, PTGDR2, PTGER3, PTK6, PTOV1, PTPRR, PTTG2, PTX4, PUF60, PYCARD, RAB11FIP1, RAB2B, RAD51AP1, RAD51D, RALGPS1, RASSF6, RBM14, RBM20, RBM23, RBPMS, RC3H2, RDH10
RDH11, REG4, RELL2, RFFL, RFX6, RHBDF1, RHNO1, RHOU, RNASEL, RNF11, RNF40, RNLS, RNPC3, RPS6KC1, RPTOR, RSC1A1, RSPO1, RSPO3, RTKN, RTP3, RUNDC3B, S100A14, S100P, SAMHD1, SAP30L, SAR1B, SCARF2, SCART1, SCGN, SCN11A, SDAD1, SDCCAG8, SDF2L1, SDR16C5, SELENOW, SEMA3C, SEMA4D, SENP1, SFRP2, SGO1, SGPP2, SH2B2, SH2D2A, SH3BP5, SH3D19, SH3GLB1, SHARPIN, SHF, SIGLEC12, SIGLEC6
SIGLEC9, SIGMAR1, SIKE1, SIRPA, SIVA1, SLAMF7, SLC10A4, SLC10A6, SLC10A7, SLC15A1, SLC15A4, SLC17A2, SLC17A4, SLC22A15, SLC22A2, SLC22A7, SLC25A15, SLC25A2, SLC25A24, SLC25A26, SLC26A1, SLC27A1, SLC27A4, SLC29A1, SLC29A4, SLC2A14, SLC2A2, SLC2A5, SLC2A7, SLC34A2, SLC35D2, SLC37A1, SLC39A4, SLC39A5, SLC39A8, SLC3A1, SLC48A1, SLC4A5, SLC4A7, SLC51A, SLC51B, SLC52A1, SLC52A3, SLC5A9, SLC6A19, SLC6A20, SLC7A6, SLC7A7, SLC7A9, SLC9A2
SLCO1B1, SLCO2B1, SLCO4A1, SLURP2, SMAD6, SMAD9, SMIM29, SNAI2, SOCS1, SORCS2, SOX10, SOX12, SOX13, SOX17, SP110, SP140, SPAG8, SPARCL1, SPATA13, SPATA9, SPDYA, SPDYC, SPRED2, SPTLC1, SRPK1, SSPN, SSTR5, ST6GAL2, ST8SIA4, STC2, STEAP4, STK10, STK40, STX3, SUCO, SULF1, SULT1A3, SULT2B1, SUMF1, SUPT7L, SYBU, SYNCRIP, TAAR1, TAS2R14, TAX1BP3, TBC1D3, TBKBP1, TCEAL1, TERF2, TFAP2D
TFEC, THADA, THUMPD2, TIA1, TICAM2, TINAG, TINAGL1, TIRAP, TLK2, TLR1, TLR7, TM7SF2, TMCO1, TMEM184C, TMEM43, TMEM9, TMPRSS2, TNFRSF10A, TNFRSF10D, TNFRSF11A, TNFRSF11B, TNFRSF13B, TNFRSF19, TNFRSF21, TNFSF12, TNFSF15, TNFSF18, TNIP3, TNK1, TNKS2, TNS2, TOPORS, TP53BP2, TP53TG5, TPD52, TPK1, TRAF5, TRDMT1, TREH, TREX1, TREX2, TRIB3, TRIL, TRIM16, TRIM28, TRIM33, TRIP10, TRPC3, TRPC6, TRPT1
TRPV5, TRUB1, TSSK6, TSTD1, TTBK1, TWNK, TXNRD2, UBE2K, UGDH, UGT1A1, UGT1A10, UGT1A3, UGT1A4, UGT1A5, UGT1A6, UGT1A7, UGT1A8, UGT1A9, UNC80, UNC93A, USH1C, USH1G, USHBP1, USP25, UTP20, VEGFC, VEGFD, VPS35, VPS45, WASF1, WIPF1, WNT2B, XCL1, XPNPEP2, XPO1, XPO7, XRN2, XRRA1, YPEL4, YY1AP1, ZBED4, ZBTB34, ZDHHC1, ZDHHC3, ZER1, ZFAND5, ZIK1, ZKSCAN4, ZMAT3, ZMIZ1
ZNF169, ZNF263, ZNF264, ZNF284, ZNF324, ZNF397, ZNF423, ZNF461, ZNF468, ZNF593, ZNF71, ZNHIT1, ZXDC

Category: Small intestine